# solute carrier family 9 (sodium/hydrogen exchanger), member 8
KEGG ortholog K14724
Symbol: SLC9A8, NHE8

Functional classification
  KEGG Orthology (KO) > Brite Hierarchies > Protein families: signaling and cellular processes > Transporters
  Transporters > Solute carrier family (SLC) > SLC9: Na+/H+ exchanger

Genes in model organisms
  Homo sapiens (human): SLC9A8
  Mus musculus (house mouse): Slc9a8
  Drosophila melanogaster (fruit fly): Nhe1
  Caenorhabditis elegans (nematode): nhx-8
  Arabidopsis thaliana (thale cress): NHX5, NHX6
  Rattus norvegicus (rat): Slc9a8
  Danio rerio (zebrafish): slc9a8
  Oryza sativa japonica (Japanese rice): 4346626, 9270263

Cross-references
  GO: 0015385
  TC: 2.A.36.1.9 2.A.36.1.12

References
  Brett CL et al. Evolutionary origins of eukaryotic sodium/proton exchangers. Am J Physiol Cell Physiol 288:C223-39 (2005) doi:10.1152/ajpcell.00360.2004
